protein-N(pi)-phosphohistidine:D-glucose 6-phosphotransferase
KEGG reaction R02738

## Equation
Protein N(pi)-phospho-L-histidine + D-Glucose <=> Protein histidine + alpha-D-Glucose 6-phosphate

## Compounds
  D-Glucose (C00031, C6H12O6)
  Protein histidine (C00615, C7H8N4O2R2)
  alpha-D-Glucose 6-phosphate (C00668, C6H13O9P)
  Protein N(pi)-phospho-L-histidine (C04261, C7H9N4O5PR2)

## Substrate-product pairs
  D-Glucose / alpha-D-Glucose 6-phosphate (RC00017)
  Protein histidine / Protein N(pi)-phospho-L-histidine (RC03206)

## Pathways
  Glycolysis / Gluconeogenesis (map00010)
  Amino sugar and nucleotide sugar metabolism (map00520)
  Metabolic pathways (map01100)

## Enzymes
  protein-Npi-phosphohistidine---D-glucose phosphotransferase (EC 2.7.1.199)

## Orthologs
  sugar PTS system EIIA component (crr, K02777): E. coli crr
  glucose PTS system EIIB component (ptsGb, K02778)
  glucose PTS system EIICB or EIICBA component (ptsG, K02779): E. coli ptsG
  maltose/glucose PTS system EIICB component (malX, K02791): E. coli malX
  glucose PTS system EIICBA or EIICB component (ptsG, glcA, K20118)

## Cross-references
  RHEA: 33370
